A KEGG ortholog group

Functional classification
KEGG Orthology (KO) > Brite Hierarchies > Protein families: metabolism > Protein phosphatases and associated proteins
Protein phosphatases and associated proteins > Protein serine/threonine phosphatases > Phosphoprotein phosphatases (PPPs) > Protein phosphatase-1 > PP1-interacting proteins (PIPs)

This ortholog is protein phosphatase 1 regulatory subunit 35.
KEGG ortholog K17574
Symbol: PPP1R35

Genes in model organisms
Homo sapiens (human): PPP1R35
Mus musculus (house mouse): Ppp1r35
Rattus norvegicus (rat): Ppp1r35
Danio rerio (zebrafish): ppp1r35

Cross-references
GO: 0004864

References
Hendrickx A et al. Docking motif-guided mapping of the interactome of protein phosphatase-1. Chem Biol 16:365-71 (2009) PMID:19389623
